Clofibrate
Mesocricetus auratus, Comparative Toxicogenomics Database, MeSH D002994

Clofibrate results in increased expression of protein:
- CAT (PMID 2306265)
